PIK3R3 (Homo sapiens): relations recorded in HumanCyc
These relations were computed from reaction records, so a cited paper may support only one of the underlying steps.

PIK3R3 catalyses a step that precedes the step catalysed by INPP5E [PMID 2174051, 7624799, 7713498, 8246984, 9113989, 10358929 and 5 more]; INPP5F [PMID 8246984, 11274189, 11752399, 11916960].